Pathway figure: What makes Komagataella phaffii non-conventional?
Paper: What makes Komagataella phaffii non-conventional?. Özge Ata, et al. FEMS Yeast Res. 2021 Dec;21(8):foab059. PMC8709784, F2

Caption: TFs involved in the regulation of K. phaffii’s central carbon metabolism. Blue rectangles represent the transporters. Activators and repressors are shown in green and red, respectively. See Table for detailed information on the TFs. XuMP: Xylulose monophosphate pathway. TCA: Tricarboxylic acid cycle.
